Wdhd1 (MGI:MGI:2443514)
GO-CAM causal activity model. Organism: Mus musculus.

Annotated activities:
- Wdhd1 has RNA binding [direct assay: PMID 21266480]
- Wdhd1 has RNA polymerase binding [direct assay: PMID 21266480]
- Wdhd1 has chromatin binding [direct assay: PMID 21266480]
- Wdhd1 acts causally upstream of or within heterochromatin formation [mutant phenotype: PMID 21266480]
- Wdhd1 acts causally upstream of or within RNA processing [mutant phenotype: PMID 21266480]
- Wdhd1 acts causally upstream of or within regulation of chromosome organization [mutant phenotype: PMID 21266480]
- Wdhd1 has protein binding; input Adar [physical interaction: PMID 21266480]
Other statements:
- Wdhd1 (located in chromosome, centromeric region) [direct assay: PMID 21266480]